iSB619: Glycine and Serine Metabolism
Organism: Staphylococcus aureus subsp. aureus N315
5 reactions and 4 genes.

1. Glycine-cleavage complex (GCCc), EC 1.8.1.4
   Dihydrolipolprotein + NAD+ -> H+ + Lipoylprotein + NADH  (cytosol)
   Genes: SA_RS07645 or SA_RS05365

2. Glycine C-acetyltransferase (GLYAT), EC 2.3.1.29, 2.3.1.37
   Acetyl-CoA + Glycine <-> L-2-Amino-3-oxobutanoate + CoA  (cytosol)
   Genes: SA_RS02970

3. Homoserine O trans acetylase (HSERTA), EC 2.3.1.31
   Acetyl-CoA + L-Homoserine <-> O Acetyl L homoserine + CoA  (cytosol)
   Genes: SA_RS00200

4. Phosphoserine transaminase (PSERT), EC 2.6.1.52
   3-Phosphohydroxypyruvate + L-Glutamate -> 2-Oxoglutarate + O-Phospho-L-serine  (cytosol)

5. Phosphoserine phosphatase (L-serine) (PSP_L), EC 3.1.3.3
   H2O + O-Phospho-L-serine -> Phosphate + L-Serine  (cytosol)

Genes: SA_RS07645, SA_RS05365, SA_RS02970, SA_RS00200